# Takushato
KEGG drug D10042

Properties
Component: Alisma rhizome, Atractylodes rhizome

Efficacy
Antivertigo

Classification
Risk category of Japanese OTC drugs > Second-class OTC drugs > TCM formulas > Takushato
Traditional Chinese Medicine in Japan > Formulas > Formulas for dampness > Diuretic formulas

Cross-references
PubChem: 135626762
